Model Exported from COBRA Toolbox (BioModels MODEL2408040004): Amino sugar and nucleotide sugar metabolism
Organism: an unnamed organism
5 reactions and 4 genes.

1. AMSU2, EC 3.5.1.25
   H2O + N-Acetyl-D-glucosamine 6-phosphate → Acetate + D-Glucosamine 6-phosphate  (cytoplasm)
   Genes: COBRAProtein106

2. AMSU3, EC 5.4.2.10
   D-Glucosamine 6-phosphate → D-Glucosamine 1-phosphate  (cytoplasm)
   Genes: COBRAProtein107

3. AMSU4, EC 2.3.1.157
   Acetyl-CoA + D-Glucosamine 1-phosphate → Coenzyme A + N-Acetyl-D-glucosamine 1-phosphate  (cytoplasm)
   Genes: COBRAProtein108

4. AMSU5, EC 2.7.7.23
   Uridine 5'-triphosphate + N-Acetyl-D-glucosamine 1-phosphate → Pyrophosphate + UDP-N-acetyl-D-glucosamine  (cytoplasm)
   Genes: COBRAProtein108

5. AMSU8, EC 2.7.1.1
   Adenosine 5'-triphosphate + D-Glucosamine ⇌ Adenosine 5'-diphosphate + D-Glucosamine 6-phosphate  (cytoplasm)
   Genes: COBRAProtein21
   Note: ?? Not in metacyc